Synergy between GPCR antagonists and GBG–SNARE inhibitors
The expanding roles and mechanisms of G protein–mediated presynaptic inhibition. Zack Zurawski, et al. J Biol Chem. 2019 Feb 1;294(5):1661-1670. PMC6364771, F3

Potential synergy between GPCR antagonists and Gβγ–SNARE inhibitors. Potential mechanism for a synergistic relationship between existing Gi/o-coupled GPCR antagonists (orange) used clinically to inhibit release presynaptically and hypothetical to-be-developed inhibitors of the Gβγ–SNARE interaction (yellow). The usage of two different inhibitors acting on different targets within the same pathway should more potently drive release than either drug used alone and may permit lower concentrations of antagonist to be utilized, minimizing potential side effects from specificity.

Automatic matches of the figure's words to Homo sapiens gene names (unchecked): GNAL, GNAS, GNAI1, GNAI3, GNAT1, GNAT2, GNAZ, GNAT3, GNAI2, GNAO1
